Koduru2022 - Lactobacillus casei BL23 (BioModels MODEL2210190002): Oxidative phosphorylation
Organism: Lacticaseibacillus casei BL23
6 reactions and 20 genes.

1. ATP hydrolase (ATPH), EC 3.6.1.15
   ATP + H2O => ADP + H+ + Phosphate  (cytoplasm)
   Genes: COBRAProtein110

2. ATP synthase (three protons for one ATP) (F1ATPASE), EC 3.6.3.14
   ADP [cytoplasm] + 3 H+ [extracellular] + Phosphate [cytoplasm] <=> ATP [cytoplasm] + H2O [cytoplasm] + 2 H+ [cytoplasm]
   Genes: COBRAProtein119 and COBRAProtein118 and COBRAProtein117 and COBRAProtein116 and COBRAProtein115 and COBRAProtein114 and COBRAProtein113 and COBRAProtein112

3. cytochrome bd-type quinol oxidase, subunit 1 (CYTBD), EC 1.10.3.11
   O2 + 2 Ubiquinol-8 => 2 H2O + 2 Ubiquinone-8  (cytoplasm)
   Genes: COBRAProtein153 and COBRAProtein154 and COBRAProtein151 and COBRAProtein152 Closed in the default model.

4. Quinone reductase (QRr), EC 1.6.5.5
   H+ + Nicotinamide adenine dinucleotide phosphate - reduced + Ubiquinone-8 <=> Nicotinamide adenine dinucleotide phosphate + Ubiquinol-8  (cytoplasm)
   Genes: COBRAProtein30 or COBRAProtein554 or COBRAProtein553 or COBRAProtein552

5. menaquinol oxidase (7:1 protons) (CYTBD2), EC 1.10.3.11
   2 H+ [cytoplasm] + Menaquinol 7 [cytoplasm] + 0.5 O2 [cytoplasm] => H2O [cytoplasm] + 2 H+ [extracellular] + Menaquinone 7 [cytoplasm]
   Genes: COBRAProtein154 and COBRAProtein153 and COBRAProtein156 and COBRAProtein155

6. NADH dehydrogenase (Menaquinone 7 & no proton) (NADH7), EC 1.6.5.3
   H+ + Menaquinone 7 + Nicotinamide adenine dinucleotide - reduced => Menaquinol 7 + Nicotinamide adenine dinucleotide  (cytoplasm)
   Genes: COBRAProtein382